EC 4.1.1.68: 5-oxopent-3-ene-1,2,5-tricarboxylate decarboxylase

Reaction catalysed:
- (3E,5R)-5-carboxy-2-oxohept-3-enedioate + H(+) = (4Z)-2-oxohept-4-enedioate + CO2
Other names: 5-oxopent-3-ene-1,2,5-tricarboxylate carboxy-lyase
Comments:
- Part of the 4-hydroxyphenylacetate degradation pathway in Escherichia coli C.
Class: Lyases (EC 4.-.-.-) > Carbon-carbon lyases (EC 4.1.-.-) > Carboxy-lyases (EC 4.1.1.-)
Rhea reactions: (3E,5R)-5-carboxy-2-oxohept-3-enedioate + H(+) = (4Z)-2-oxohept-4-enedioate + CO2 (RHEA:14397)
Cofactors recorded on its proteins: Mg(2+) (3)
Pathways recorded on its proteins:
- Aromatic compound metabolism; 4-hydroxyphenylacetate degradation; pyruvate and succinate semialdehyde from 4-hydroxyphenylacetate (6)

Swiss-Prot proteins (3 in 2 organisms):
- Escherichia coli: hpaG (Q46978), hpcE (P37352)
- Salmonella dublin: hpaG (Q9RPU5)
